Pathway figure: Schematic synthesis of data and hypothesis
Paper: Human colonic organoids for understanding early events of familial adenomatous polyposis pathogenesis. Nolwenn Laborde, et al. J Pathol. 2024 Dec 06;265(1). PMC11638664, F6
Candidate Homo sapiens genes, from OCR of the figure and alias matching: LGR4, LGR5, EGFR, APC, ATOH1, CTNNB1

Caption: Schematic synthesis of data and hypothesis. Organoids from nonadenomatous (NA) and adenomatous (A) biopsies displayed different phenotypes during investigations, summarized as delayed maturation in intestinal primitive cells from NA and overactive proliferation and migration in A organoids. Delayed maturation in intestinal primitive cells from NA seems to impact secretory differentiation (ATOH1 pathway) and may be linked to APC and LGR4 dysfunctions as well as to p110α activation. In the proliferation and migration of intestinal primitive cells from A, in addition to APC dysfunction, EGFR, and TGF‐β (TGF‐β), but probably also LGR5‐ and Wnt‐dependent pathways, play a critical role by regulating p110β, β‐catenin, and YAP. Notably, both NA and A areas differ in their survival pathways. APC*, mutant APC. Figure created with BioRender.com
